# DDX49
Organism: Homo sapiens
Identifier: Q9Y6V7
Protein name: Probable ATP-dependent RNA helicase DDX49

Regulation collected from pathway and interaction resources:
1. ESR1 (Estrogen receptor) regulates transcription of DDX49 [HTRIdb; PMID 18414489]
2. Binding partners, no direction known: HAP1 [HPRD, SPIKE; PMID 16169070, 16713569]; PAGE1 [HINT, HuRI, IntAct; PMID 33961781, 32296183]

Intercellular roles and location: intracellular
NetPath pathways: T Cell Receptor (TCR)